Type: protein
Organism: Homo sapiens

Targets:
- [this protein] up-regulates the activity of Cullin 1-RBX1-Skp1 (complex) by binding. PMID 26124079
- [this protein] destabilizes ALDH3A1 by binding. PMID 26124079
- [this protein] destabilizes ALDH3A2 by binding. PMID 26124079
- [this protein] destabilizes ALDH3B1 by binding. PMID 26124079
- [this protein] down-regulates the quantity of CAMK1 by ubiquitination. PMID 23707388

Regulator: FBXL12
Identifier: Q9NXK8
Protein name: F-box/LRR-repeat protein 12